IL1RL1: innate immunity interactions
Curated in InnateDB. Organism: Homo sapiens.

GATA3 physically associates with the IL1RL1 gene (physical association; IL1RL1 DNA). chromatin immunoprecipitation assay, T-helper 1 cell, peripheral blood, PMID 23232398
GATA3 physically associates with the IL1RL1 gene (physical association; IL1RL1 DNA). chromatin immunoprecipitation assay, T-helper 2 cell, peripheral blood, PMID 23232398
TBX21 (T-bet) physically associates with the IL1RL1 gene (physical association; IL1RL1 DNA). chromatin immunoprecipitation assay, T-helper 1 cell, peripheral blood, PMID 23232398